SynGO synapse annotation of Cacna1b
Organism: Rattus norvegicus
Type: Gene Ontology causal activity model
Rationale: Transverse hippocampal slices (400 micromolar) were submerged and continuously superfused with Krebs. Synaptic transmission was elicited and field EPSPs (excitatory post synaptic potentials) were recorded with 1- to 3-Mohm pipettes filled with 3 M NaCI. Synaptic strength was monitored as maximal slope of the field EPSP recorded in hippocampal area CA1 during 0.033-Hz stimulation of the Schaffer collateral and commisural pathways. Figs 1A, B show the contribution of Cav2.2 (N-type) to synaptic vesicle exocytosis by demonstrating that a specific blocker of N-type channels (omega-Conotoxin-GVIA) causes a rapid (but incomplete) depression of synaptic transmission. 16/5/2017 Pim - N-type calcium channels are typified by the CACNA1B subunit.. Experimental description: Transverse hippocampal slices were obtained from 3- to 4-week old Sprague-Dawley rats

Annotated activities:
1. activity of Cacna1b [field potential recording, pharmacological assay: PMID 7832825]
   part of: regulation of calcium-dependent activation of synaptic vesicle fusion (occurs in glutamatergic synapse (part of hippocampal formation)) [PMID 7832825]

2. activity of Cacna1b [field potential recording, pharmacological assay: PMID 7832825]
   part of: regulation of calcium-dependent activation of synaptic vesicle fusion (occurs in Schaffer collateral - CA1 synapse) [PMID 7832825]

Gene products: Cacna1b